EC 1.1.1.332: chanoclavine-I dehydrogenase (BRENDA)
Reaction: chanoclavine-I + NAD+ = chanoclavine-I aldehyde + NADH + H+
Class: Oxidoreductases > Acting on the CH-OH group of donors > With NAD+ or NADP+ as acceptor
Synonyms: ARB_04646, ChaDH, easD, fgaDH, FgaDHPr, ifgE
MetaCyc pathways: chanoclavine I aldehyde biosynthesis

Protein in Aspergillus fumigatus: fgaDH (D3J0Z1) [Wallwey 2010]; easD (Q4WZ66) (Aspergillus fumigatus) [Fabian 2018]
Natural substrates and products in Aspergillus fumigatus: chanoclavine-I + NAD+ <=> chanoclavine-I aldehyde + NADH + H+ [Fabian 2018]
Substrates and products in Aspergillus fumigatus: chanoclavine-I + NAD+ -> chanoclavine-I aldehyde + NADH + H+ (incubation of enzyme with chanoclavine-I aldehyde in the presence of NADH does not result in detectable chanoclavine-I, indicating a much lower reaction velocity of the reverse reaction) [Wallwey 2010]
Cofactors in Aspergillus fumigatus: no cofactors: NADP+, FAD, FMN [Wallwey 2010]; NAD+ (specific for NAD+) [Wallwey 2010]; NAD+ [Fabian 2018]; NADH [Fabian 2018]
Metals and ions in Aspergillus fumigatus: Mn2+ (addition to EDTA-treated enzyme restores activity to 73% of initial activity) [Wallwey 2010]
Inhibitors (-) in Aspergillus fumigatus: EDTA (485 residual activity) [Wallwey 2010]
KM in Aspergillus fumigatus: 0.27 mM for chanoclavine-I (pH 7.5, 37°C) [Wallwey 2010]; 1.1 mM for NAD+ (pH 7.5, 37°C) [Wallwey 2010]
kcat in Aspergillus fumigatus: 0.38 s-1 for chanoclavine-I (pH 7.5, 37°C) [Wallwey 2010]
Function in Aspergillus fumigatus: metabolism (the enzyme is involved in the biosynthesis of festuclavine from dimethylallylpyrosphosphate and tryptophane, the ergot alkaloid pathway, overview. The product of the easD reaction, chanoclavine-I aldehyde, serves as a branch point intermediate that may be acted on by the products of different alleles of ergot alkaloid synthesis genes in different lineages to yield lysergic acid and its derivatives in the Clavicipitaceae or various clavine-type ergot alkaloids in the Eurotiales (including Neosartorya and Penicillium species)) [Fabian 2018]; physiological function (the clavine alkaloids of the animal pathogen Neosartorya fumigata (Aspergillus fumigatus) contribute to virulence) [Fabian 2018]
Subunits in Aspergillus fumigatus: tetramer (4* 27800, calculated, 4 * 30000, SDS-PAGE of His-tagged recombinant protein) [Wallwey 2010]
Molecular weight in Aspergillus fumigatus: 30000 Da (4* 27800, calculated, 4 * 30000, SDS-PAGE of His-tagged recombinant protein) [Wallwey 2010]; 118000 Da (gel filtration) [Wallwey 2010]
Cloning in Aspergillus fumigatus: expression in Escherichia coli [Wallwey 2010]; gene easD or fgaDH, ergot alkaloid synthesis (eas) genes are found clustered in the genomes of ergot alkaloid-producing fungi, genetic structure [Fabian 2018]
Names used in Aspergillus fumigatus: fgaDH [Wallwey 2010, Fabian 2018]; ChaDH [Fabian 2018]; easD [Fabian 2018]

Protein in Trichophyton benhamiae: easD (D4AK45) [Wallwey 2012]
Substrates and products in Trichophyton benhamiae: chanoclavine-I + NAD+ -> chanoclavine-I aldehyde + NADH + H+ [Wallwey 2012]
Cofactors in Trichophyton benhamiae: no cofactor: NADP+, FMN or FAD [Wallwey 2012]; NAD+ (specific for NAD+) [Wallwey 2012]
Metals and ions in Trichophyton benhamiae: Co2+ (5 mM, addition to EDTA-treated enzyme, 31% of control activity) [Wallwey 2012]; Mn2+ (5 mM, addition to EDTA-treated enzyme, 35% of control activity) [Wallwey 2012]; Ni2+ (5 mM, addition to EDTA-treated enzyme, 73% of control activity) [Wallwey 2012]
Inhibitors (-) in Trichophyton benhamiae: EDTA (5 mM, 71% of initial activity) [Wallwey 2012]
KM in Trichophyton benhamiae: 0.09 mM for chanoclavine-I (pH 7.5, 37°C) [Wallwey 2012]; 0.36 mM for NAD+ (pH 7.5, 37°C) [Wallwey 2012]
kcat in Trichophyton benhamiae: 0.76 s-1 for chanoclavine-I (pH 7.5, 37°C) [Wallwey 2012]
Subunits in Trichophyton benhamiae: tetramer (4 * 26200, calculated, 4 * 30000, SDS-PAGE of recombinant His-tagged protein) [Wallwey 2012]
Molecular weight in Trichophyton benhamiae: 26200 Da (4 * 26200, calculated, 4 * 30000, SDS-PAGE of recombinant His-tagged protein) [Wallwey 2012]; 30000 Da (4 * 26200, calculated, 4 * 30000, SDS-PAGE of recombinant His-tagged protein) [Wallwey 2012]; 128000 Da (gel filtration) [Wallwey 2012]
Cloning in Trichophyton benhamiae: expression in Escherichia coli [Wallwey 2012]
Names used in Trichophyton benhamiae: ARB_04646 [Wallwey 2012]; ChaDH [Wallwey 2012]

Protein in Penicillium roqueforti: studied in [Gerhards 2017]
Natural substrates and products in Penicillium roqueforti: chanoclavine-I + NAD+ <=> chanoclavine-I aldehyde + NADH + H+ [Gerhards 2017]
Substrates and products in Penicillium roqueforti: LC-MS analysis of the in vitro assays [Gerhards 2017]
Cofactors in Penicillium roqueforti: NAD+ [Gerhards 2017]; NADH [Gerhards 2017]
Activators (+) in Penicillium roqueforti: FgaOx3Pr3 (an old yellow enzyme (OYE), does not convert chanoclavine-I aldehyde to its shunt products in the absence of FgaFS. Instead, it increases significantly the product yields of several SDRs for the conversion of chanoclavine-I to its aldehyde. Kinetic studies prove that overcoming the product inhibition is responsible for the observed enhancement. Bifunctionality of OYE and synergistic effect with SDRs) [Gerhards 2017]
KM in Penicillium roqueforti: 0.082 mM for NAD+ (pH not specified in the publication, 30°C) [Gerhards 2017]; 0.573 mM for chanoclavine-I (pH not specified in the publication, 30°C) [Gerhards 2017]
kcat in Penicillium roqueforti: 0.135 s-1 for NAD+ (pH not specified in the publication, 30°C) [Gerhards 2017]; 0.172 s-1 for chanoclavine-I (pH not specified in the publication, 30°C) [Gerhards 2017]
kcat/KM in Penicillium roqueforti: 0.3 mM-1 s-1 for chanoclavine-I (pH not specified in the publication, 30°C) [Gerhards 2017]; 1.65 mM-1 s-1 for NAD+ (pH not specified in the publication, 30°C) [Gerhards 2017]
Function in Penicillium roqueforti: evolution (the enzyme belongs to the short-chain dehydrogenase/reductase (SDR) family) [Gerhards 2017]; metabolism (the enzyme is involved in the biosynthesis of festuclavine from dimethylallylpyrosphosphate and tryptophane, the ergot alkaloid pathway) [Gerhards 2017]
Temperature optimum in Penicillium roqueforti: 30 °C (assay at) [Gerhards 2017]
Names used in Penicillium roqueforti: ChaDH [Gerhards 2017]; FgaDHPr [Gerhards 2017]; ifgE [Gerhards 2017]

Protein in Penicillium camemberti: studied in [Fabian 2018]
Substrates and products in Penicillium camemberti: chanoclavine-I + NAD+ <=> chanoclavine-I aldehyde + NADH + H+ [Fabian 2018]
Cofactors in Penicillium camemberti: NAD+ [Fabian 2018]; NADH [Fabian 2018]
Function in Penicillium camemberti: metabolism (the enzyme is involved in the biosynthesis of festuclavine from dimethylallylpyrosphosphate and tryptophane, the ergot alkaloid pathway, overview. The product of the easD reaction, chanoclavine-I aldehyde, serves as a branch point intermediate that may be acted on by the products of different alleles of ergot alkaloid synthesis genes in different lineages to yield lysergic acid and its derivatives in the Clavicipitaceae or various clavine-type ergot alkaloids in the Eurotiales (including Neosartorya and Penicillium species)) [Fabian 2018]
Cloning in Penicillium camemberti: gene easD, ergot alkaloid synthesis (eas) genes are found clustered in the genomes of ergot alkaloid-producing fungi, genetic structure, DNA and amino acid sequence determination and comparison with the enzyme sequence from Penicilium biforme. The Penicillium camemberti genome contains a cluster of genes containing homologues to several eas genes and has or had (at one time in its evolutionary past) the ability to produce ergot alkaloids, expression analysis, the mRNAs are processed properly, as the cDNAs contain open reading frames, expression analysis [Fabian 2018]
Names used in Penicillium camemberti: ChaDH [Fabian 2018]; easD [Fabian 2018]

Protein in Penicillium roqueforti FM164: studied in [Gerhards 2017]
Natural substrates and products in Penicillium roqueforti FM164: chanoclavine-I + NAD+ <=> chanoclavine-I aldehyde + NADH + H+ [Gerhards 2017]
Substrates and products in Penicillium roqueforti FM164: LC-MS analysis of the in vitro assays [Gerhards 2017]

Protein in Aspergillus fumigatus Af293 / Aspergillus fumigatus ATCC MYA-4609 / Aspergillus fumigatus CBS 101355 / Aspergillus fumigatus FGSC A1100: easD (Q4WZ66) (Aspergillus fumigatus) [Fabian 2018]
Natural substrates and products in Aspergillus fumigatus Af293 / Aspergillus fumigatus ATCC MYA-4609 / Aspergillus fumigatus CBS 101355 / Aspergillus fumigatus FGSC A1100: chanoclavine-I + NAD+ <=> chanoclavine-I aldehyde + NADH + H+ [Fabian 2018]

Protein in Penicillium camemberti NRRL 874: studied in [Fabian 2018]
Substrates and products in Penicillium camemberti NRRL 874: chanoclavine-I + NAD+ <=> chanoclavine-I aldehyde + NADH + H+ [Fabian 2018]

References:
[Wallwey 2012] Wallwey, C.; Heddergott, C.; Xie, X.; Brakhage, A.A.; Li, S.M. Genome mining reveals the presence of a conserved gene cluster for the biosynthesis of ergot alkaloid precursors in the fungal family Arthrodermataceae (2012), Microbiology, 158, 1634-1644.
[Wallwey 2010] Wallwey, C.; Matuschek, M.; Xie, X.; Li, S. Ergot alkaloid biosynthesis in Aspergillus fumigatus: Conversion of chanoclavine-I aldehyde to festuclavine by the festuclavine synthase FgaFS in the presence of the old yellow enzyme FgaOx3 (2010), Org. Biomol. Chem., 8, 3500-3508.
[Fabian 2018] Fabian, S.J.; Maust, M.D.; Panaccione, D.G. Ergot alkaloid synthesis capacity of Penicillium camemberti (2018), Appl. Environ. Microbiol., 84, e01583-18 .
[Gerhards 2017] Gerhards, N.; Li, S.M. A bifunctional old yellow enzyme from Penicillium roqueforti is involved in ergot alkaloid biosynthesis (2017), Org. Biomol. Chem., 15, 8059-8071 .